Regulon: SUT2 regulon
Species: Saccharomyces cerevisiae S288C
Database: Gene Ontology annotations (SGD)
Regulator gene: S000006213, Sut2p

Repressed targets (9):
- PRR2 (S000002373), serine/threonine protein kinase PRR2: target of negative regulation of transcription by RNA polymerase II, genetic interaction, PMID 23872066; target of negative regulation of transcription by RNA polymerase II, mutant phenotype, PMID 23872066
- NCE102 (S000006353), Nce102p: target of negative regulation of transcription by RNA polymerase II, genetic interaction, PMID 23872066; target of negative regulation of transcription by RNA polymerase II, mutant phenotype, PMID 23872066
- RHO5 (S000005124), Rho family GTPase RHO5: target of negative regulation of transcription by RNA polymerase II, mutant phenotype, PMID 23872066
- RHO3 (S000001380), Rho family GTPase RHO3: target of negative regulation of transcription by RNA polymerase II, mutant phenotype, during or as part of cellular response to starvation, negative regulation of filamentous growth of a population of unicellular organisms, PMID 26448198
- MSN4 (S000001545), stress-responsive transcriptional activator MSN4: target of negative regulation of transcription by RNA polymerase II, mutant phenotype, during or as part of cellular response to starvation, negative regulation of filamentous growth of a population of unicellular organisms, PMID 26448198
- HAP4 (S000001592), transcription factor HAP4: target of negative regulation of transcription by RNA polymerase II, mutant phenotype, during or as part of cellular response to starvation, negative regulation of filamentous growth of a population of unicellular organisms, PMID 26448198
- MGA1 (S000003481), Mga1p: target of negative regulation of transcription by RNA polymerase II, mutant phenotype, during or as part of cellular response to starvation, negative regulation of filamentous growth of a population of unicellular organisms, PMID 26448198
- GAT2 (S000004744), Gat2p: target of negative regulation of transcription by RNA polymerase II, mutant phenotype, during or as part of cellular response to starvation, negative regulation of filamentous growth of a population of unicellular organisms, PMID 26448198
- NPR1 (S000005127), serine/threonine protein kinase NPR1: target of negative regulation of transcription by RNA polymerase II, mutant phenotype, during or as part of cellular response to starvation, negative regulation of filamentous growth of a population of unicellular organisms, PMID 26448198
